# PlexinA1-NRP1 complex

Organism: Homo sapiens

## Subunits
Neuropilin-1 (NRP1, UniProt O14786). The membrane-bound isoform 1 is a receptor involved in the development of the cardiovascular system, in angiogenesis, in the formation of certain neuronal circuits and in organogenesis outside the nervous system. It mediates the chemorepulsant activity of semaphorins. It binds to semaphorin 3A, The PLGF-2 isoform of PGF, The VEGF-165 isoform of VEGF and VEGF-B. Coexpression with KDR results in increased VEGF-165 binding to KDR as well as increased chemotaxis. It may regulate VEGF-induced angiogenesis.
Plexin-A1 (PLXNA1, UniProt Q9UIW2). Coreceptor for SEMA3A, SEMA3C, SEMA3F and SEMA6D. Necessary for signaling by class 3 semaphorins and subsequent remodeling of the cytoskeleton. Plays a role in axon guidance, invasive growth and cell migration. Class 3 semaphorins bind to a complex composed of a neuropilin and a plexin. The plexin modulates the affinity of the complex for specific semaphorins, and its cytoplasmic domain is required for the activation of down-stream signaling events in the cytoplasm (By similarity).